A drug

Properties:
  Formula: C17H24N2O3. HCl
  Exact mass: 340.1554
  Mol weight: 340.84

Efficacy:
  Antihypertensive, beta-Adrenergic receptor antagonist

Targets:
  ADRB

Pathways of the targets:
  Neuroactive ligand-receptor interaction (hsa04080)
  Adrenergic signaling in cardiomyocytes (hsa04261)

Interactions:
  Drug interaction

Class:
  Cardiovascular agent
  DG01466  Adrenergic receptor antagonist
  DG01464  beta-Adrenergic receptor antagonist (Beta blocker)

The drug described above: Tilisolol hydrochloride (JAN)
KEGG drug D01795
Also called: Selecal (TN)

Classification:
  Drug groups > Cardiovascular agent > DG01466  Adrenergic receptor antagonist > DG01464  beta-Adrenergic receptor antagonist (Beta blocker) > DG01322  Tilisolol
  Target-based classification of drugs > G Protein-coupled receptors > Rhodopsin family > Adrenaline > ADRB

Comment:
  Chemical structure group: DG01322

Cross-references:
  CAS: 62774-96-3
  PubChem: 7848857
  ChEBI: 32225
  LigandBox: D01795
  NIKKAJI: J632.441J
